ZSCAN32 (zinc finger protein 434)
Signalling relations curated in SPIKE. Organism: Homo sapiens.

Interacts with: ZSCAN32 (Y2H) [PMID 16189514]; ZSCAN32 (Y2H) [PMID 16189514]; SCAND1 (IP) [PMID 16189514]; ZNF24 (IP) [PMID 16189514]; ZKSCAN7 (IP) [PMID 16189514]; ZNF446 (Y2H) [PMID 17145710]; ZNF763 (Y2H) [PMID 16189514]